Relations of Homo sapiens D-gluconate in Recon X, through Pathway Commons
The pairs below are inferred automatically from reactions and complexes. Any citations are for those, not for the pair itself.

D-gluconate is produced from 6-phosphonatooxy-D-gluconate [PMID 10978316].
D-gluconate is used to produce 6-phosphonatooxy-D-gluconate [PMID 10978316].